Relations between molecules in a Homo sapiens pathway from KEGG.
Pathway Commons derived these pairs by rule from the database's reactions. Any PMIDs belong to those reactions, and may not test the pair.

ABAT catalyses a step that precedes the step catalysed by CARNS1, UPB1; GAD1, GAD2 [PMID 7851425, 10673368, 11238307].
Each of ALDH3A1, ALDH3A2, CNDP1 catalyses a step that precedes the step catalysed by ABAT, CARNS1, UPB1.
AOC1 catalyses a step that precedes the step catalysed by ALDH3A1 [PMID 2071588, 8920635, 9653080, 10344773, 11306106, 12072962 and 1 more]; ALDH3A2 [PMID 2071588, 8920635, 9653080, 9884322, 9924972, 10344773 and 4 more]; AOC3, UPB1.
AOC3 catalyses a step that precedes the step catalysed by ALDH3A1 [PMID 2071588, 3753983, 6422947, 8255365, 8920635, 9653080 and 10 more]; ALDH3A2 [PMID 4156831, 8920635, 9653080, 9884322, 9924972, 12586697 and 4 more]; UPB1.
CARNS1 catalyses a step that precedes the step catalysed by ABAT, UPB1.
DPYD catalyses a step that precedes the step catalysed by DPYS [PMID 1512248, 8083224, 8221682, 8973361, 9718352, 14705962].
DPYS catalyses a step that precedes the step catalysed by DPYD; UPB1 [PMID 9718352, 10989446, 11508704, 15385443].
Each of GAD1, GAD2 catalyses a step that precedes the step catalysed by ABAT [PMID 7851425, 10673368]; CARNS1 [PMID 10673368, 20097752]; UPB1.
UPB1 catalyses a step that precedes the step catalysed by ABAT [PMID 11238307, 11508704]; AOC3, DPYS; CARNS1 [PMID 11508704, 15385443, 20097752].
Each of 3-Oxopropanoate, L-glutamic acid, 2-oxoglutaric acid is consumed under control of ABAT.
Each of coenzyme A, 3-hydroxypropanoyl-CoA, 3-hydroxypropionic acid is consumed under control of HIBCH.
Each of acryloyl-CoA, propionyl-CoA is consumed under control of ACADM.
trimethylenediamine is consumed under control of AOC1, AOC3.
5,6-dihydrouracil is consumed under control of DPYD [PMID 1512248, 8221682]; DPYS [PMID 8973361, 9718352].
Each of L-histidine, adenosine 5'-monophosphate, L-arginine, L-lysine, N(pros)-methyl-L-histidine, beta-alanyl-L-lysine is consumed under control of CARNS1.
ammonia is consumed under control of UPB1.
FAD is consumed under control of ACADM [PMID 1047780, 1730577, 1912723, 2565344, 3035565, 7318031 and 14 more].
beta-alanine is consumed under control of ABAT [PMID 15304357]; CARNS1, UPB1.
L-aspartic acid is consumed under control of GAD1, GAD2.
uracil is consumed under control of DPYD [PMID 1512248, 8083224, 8221682, 14705962].
3-aminopropanal is consumed under control of ALDH3A1; ALDH3A2 [PMID 12586697].
N-carbamoyl-beta-alanine is consumed under control of DPYS, UPB1.
anserine is consumed under control of CNDP1.
Each of 3-Oxopropanoate, L-glutamic acid is used to produce 2-oxoglutaric acid, beta-alanine.
Each of coenzyme A, 3-hydroxypropionic acid is used to produce 3-hydroxypropanoyl-CoA.
acryloyl-CoA is used to produce FAD, propionyl-CoA.
Each of propionyl-CoA, FAD is used to produce acryloyl-CoA.
trimethylenediamine is used to produce 3-aminopropanal, ammonia, hydrogen peroxide.
5,6-dihydrouracil is used to produce uracil [PMID 1260500, 1512248, 8221682]; N-carbamoyl-beta-alanine.
L-histidine is used to produce carnosine [PMID 448355, 487087]; adenosine 5'-monophosphate [PMID 448355, 487087, 911815, 1874447, 1998498, 2176490 and 25 more].
Each of adenosine 5'-monophosphate, beta-alanyl-L-lysine is used to produce ATP, L-lysine, beta-alanine.
ammonia is used to produce N-carbamoyl-beta-alanine.
L-arginine is used to produce adenosine 5'-monophosphate, beta-alanyl-L-arginine.
beta-alanine is used to produce 3-Oxopropanoate, L-glutamic acid, N-carbamoyl-beta-alanine, anserine, beta-alanyl-L-arginine, beta-alanyl-L-lysine; adenosine 5'-monophosphate, carnosine [PMID 448355, 487087].
L-aspartic acid is used to produce beta-alanine.
uracil is used to produce 5,6-dihydrouracil [PMID 1260500, 1512248, 8083224, 8221682].
L-lysine is used to produce adenosine 5'-monophosphate, beta-alanyl-L-lysine.
3-aminopropanal is used to produce beta-alanine [PMID 12586697].
N-carbamoyl-beta-alanine is used to produce 5,6-dihydrouracil, ammonia, beta-alanine.
anserine is used to produce N(pros)-methyl-L-histidine, beta-alanine.
N(pros)-methyl-L-histidine is used to produce adenosine 5'-monophosphate, anserine.
3-hydroxypropanoyl-CoA is used to produce 3-hydroxypropionic acid, coenzyme A.
2-oxoglutaric acid is used to produce 3-Oxopropanoate, L-glutamic acid.
ABAT controls production of 2-oxoglutaric acid, 3-Oxopropanoate, L-glutamic acid; beta-alanine [PMID 15304357].
ACADM controls production of acryloyl-CoA, propionyl-CoA; FAD [PMID 1047780, 8973539, 9469587, 9819701, 10407780, 11135616].
Each of ALDH3A1, GAD1, GAD2 controls production of beta-alanine.
ALDH3A2 controls production of beta-alanine [PMID 12586697].
AOC1 controls production of ammonia [PMID 19764817]; hydrogen peroxide [PMID 2051998, 3111885, 7040832, 8144586, 8920635, 9119395 and 11 more]; 3-aminopropanal [PMID 8920635, 9653080, 15035803].
AOC3 controls production of ammonia [PMID 9653080, 16081681, 17400359, 19588076]; hydrogen peroxide [PMID 2051998, 3111885, 4156831, 7040832, 8255365, 8920635 and 19 more]; 3-aminopropanal [PMID 8920635, 9653080, 15035803].
CARNS1 controls production of L-lysine, adenosine 5'-monophosphate, anserine, beta-alanine, beta-alanyl-L-arginine, beta-alanyl-L-lysine, carnosine.
CNDP1 controls production of beta-alanine [PMID 4026801]; N(pros)-methyl-L-histidine.
DPYD controls production of 5,6-dihydrouracil [PMID 1512248, 8083224, 8221682, 14705962]; uracil [PMID 1512248, 8221682].
DPYS controls production of 5,6-dihydrouracil, N-carbamoyl-beta-alanine.
HIBCH controls production of 3-hydroxypropanoyl-CoA, 3-hydroxypropionic acid, coenzyme A.
UPB1 controls production of N-carbamoyl-beta-alanine, ammonia, beta-alanine.
3-Oxopropanoate reacts with L-glutamic acid.
coenzyme A reacts with 3-hydroxypropionic acid.
propionyl-CoA reacts with FAD.
L-histidine reacts with beta-alanine [PMID 448355, 487087].
adenosine 5'-monophosphate reacts with beta-alanyl-L-lysine, diphosphoric acid.
ammonia reacts with beta-alanine, carbon dioxide.
Each of L-arginine, carbon dioxide reacts with beta-alanine.
beta-alanine reacts with 2-oxoglutaric acid, L-lysine, N(pros)-methyl-L-histidine.
beta-alanyl-L-lysine reacts with diphosphoric acid.

Genes (14): ABAT, ACADM, ALDH3A1, ALDH3A2, AOC1, AOC3, CARNS1, CNDP1, DPYD, DPYS, GAD1, GAD2, HIBCH, UPB1
Small molecules (30): 2-oxoglutaric acid; 3-Oxopropanoate; 3-aminopropanal; 3-hydroxypropanoyl-CoA; 3-hydroxypropionic acid; 5,6-dihydrouracil; ATP; FAD; L-arginine; L-aspartic acid; L-glutamic acid; L-histidine; L-lysine; N(pros)-methyl-L-histidine; N-carbamoyl-beta-alanine; acryloyl-CoA; adenosine 5'-monophosphate; ammonia; anserine; beta-alanine; beta-alanyl-L-arginine; beta-alanyl-L-lysine; carbon dioxide; carnosine; coenzyme A; diphosphoric acid; hydrogen peroxide; propionyl-CoA; trimethylenediamine; uracil

Pathway: beta-Alanine metabolism
Linked maps: Alanine, aspartate and glutamate metabolism; Arginine and proline metabolism; Cyanoamino acid metabolism; Fatty acid biosynthesis; Pantothenate and CoA biosynthesis; Propanoate metabolism; Pyrimidine metabolism